# GDF signalling
Organism: Homo sapiens
Source: CellChatDB v2

Ligand -> receptor pairs (+ joins subunits):
- GDF9 -> ACVR1B+BMPR2 (secreted signaling; KEGG: hsa04350)
- GDF10 -> ACVR1B+ACVR2A (secreted signaling; KEGG: hsa04350)
- GDF11 -> TGFBR1+ACVR2A (secreted signaling; KEGG: hsa04350)
- GDF11 -> TGFBR1+ACVR2B (secreted signaling; KEGG: hsa04350)
- GDF11 -> ACVR1B+ACVR2B (secreted signaling; KEGG: hsa04350)
- GDF15 -> TGFBR2 (secreted signaling; KEGG: hsa04350)

Ligand-side genes: GDF10 (Growth/differentiation factor 10); GDF11 (Growth/differentiation factor 11); GDF15 (Growth/differentiation factor 15); GDF9 (Growth/differentiation factor 9)
Receptor genes: ACVR1B (Activin receptor type-1B); ACVR2A (Activin receptor type-2A); ACVR2B (Activin receptor type-2B); BMPR2 (Bone morphogenetic protein receptor type-2); TGFBR1 (TGF-beta receptor type-1); TGFBR2 (TGF-beta receptor type-2)